Relations of Homo sapiens CKB in Comparative Toxicogenomics Database, through Pathway Commons
This database curates links between chemicals and genes. Its gene-to-gene pairs are inferred by rule, often only because both genes are linked to the same chemical, so the cited papers may not show a direct effect.

CKB has its expression controlled by INS [PMID 28628672]; NAT10 [PMID 35877022]; NOG [PMID 27188386]; TGFB1 [PMID 30165855].
CKB has its state changed by OGA.
CKB is affected by 17alpha-ethynylestradiol [PMID 12072388, 12075121, 12655037, 16140622, 16174780, 17942748 and 3 more]; 17beta-estradiol [PMID 16621514, 17029789, 17404688, 20660070, 23019147, 30165855 and 2 more]; 17beta-hydroxy-17-methylestra-4,9,11-trien-3-one [PMID 17152098]; 17beta-hydroxy-5alpha-androstan-3-one [PMID 16621514, 17029789]; 2,2',5,5'-tetrachlorobiphenyl [PMID 36804509]; 2,3,7,8-tetrachlorodibenzodioxine [PMID 22298810, 34747641]; 3-isobutyl-1-methyl-7H-xanthine [PMID 28628672]; 4,4'-sulfonyldiphenol [PMID 34186270]; Arsenic Trioxide [PMID 30093655]; Bisphenol B [PMID 34186270]; Cuprizon [PMID 34122009]; Delta(9)-tetrahydrocannabinol [PMID 18163980]; Glucose [PMID 16621514]; Lactic Acid [PMID 30851411]; N-methyl-N'-nitro-N-nitrosoguanidine [PMID 12634122]; S-(1,2-dichlorovinyl)-L-cysteine [PMID 35811015]; Selenium [PMID 19244175]; Tramadol [PMID 27317026]; Vitamin E [PMID 19244175]; aldehyde [PMID 25014914]; all-trans-4-oxoretinoic acid [PMID 15982314]; all-trans-retinoic acid [PMID 15982314, 30093655]; ampicillin [PMID 21632981]; aristolochic acid A [PMID 33212167]; arsenite(3-) [PMID 31646340].
CKB is affected by azathioprine [PMID 22623647]; benzatropine [PMID 34122009]; benzo[a]pyrene [PMID 27901495]; biochanin A [PMID 16621514]; bis(2-chloroethyl) sulfide [PMID 25102026, 33635393]; bis(2-ethylhexyl) phthalate [PMID 31163220]; bisphenol A [PMID 12075121, 23019147, 26063408, 28159858, 28628672, 30903817 and 4 more]; bisphenol F [PMID 34186270]; butanal [PMID 26079696]; cadmium atom [PMID 24376830, 31646340]; cadmium dichloride [PMID 12634122]; caffeine [PMID 35688186]; carbamazepine [PMID 25979313]; chloropicrin [PMID 28476498]; cisplatin [PMID 27392435]; cocaine [PMID 12359538]; copper(II) sulfate [PMID 19549813]; cyclosporin A [PMID 20106945, 21632981, 25562108, 27989131]; cytarabine [PMID 21198554]; daidzein [PMID 16621514]; dexamethasone [PMID 28628672]; diazinon [PMID 22964155]; dichromium trioxide [PMID 12634122]; dorsomorphin [PMID 27188386]; doxorubicin [PMID 19915844, 29385562, 29803840].
CKB is affected by enzyme inhibitor [PMID 23301498]; fulvestrant [PMID 31646340]; gemcitabine [PMID 17039268]; genistein [PMID 12075121, 16621514, 23019147]; hydrogen peroxide [PMID 20044591]; indometacin [PMID 28628672]; isotretinoin [PMID 15982314]; ivermectin [PMID 32959892]; lead diacetate [PMID 12634122]; lipopolysaccharide [PMID 35811015]; menadione [PMID 20044591]; mifepristone [PMID 17584828]; nickel sulfate [PMID 22714537]; pentanal [PMID 26079696]; progesterone [PMID 17404688, 20660070]; propanal [PMID 26079696]; quercetin [PMID 16621514, 21632981]; raloxifene hydrochloride [PMID 16621514]; ribonucleotide; silicon dioxide [PMID 25895662]; sodium arsenite [PMID 12634122, 34032870]; sulforaphane [PMID 31838189]; sunitinib [PMID 31533062]; tapentadol [PMID 27317026]; temozolomide [PMID 31758290].
CKB is affected by thapsigargin [PMID 21692457, 22378314]; trichostatin A [PMID 15901671, 26272509, 27188386]; triclosan [PMID 30510588]; triphenyl phosphate [PMID 35776891]; tunicamycin [PMID 22378314]; valproic acid [PMID 17292431, 19136453, 19949822, 23179753, 25979313, 28001369 and 1 more].
CKB is in a complex with CKM.